Organism: Bacillus subtilis 168
Source: SubtiWiki functional category

Genes and their functions:
- appB (BSU_11390): uptake of oligopeptides
   product: oligopeptide ABC transporter (permease)
   localization: cell membrane [PMID 10092453]
- appC (BSU_11400): uptake of oligopeptides
   product: oligopeptide ABC transporter (permease)
   localization: cell membrane [PMID 10092453, 18763711]
- appD (BSU_11360): uptake of oligopeptides
   product: oligopeptide ABC transporter (ATP-binding protein))
   localization: attached to the cell membrane (via appB-appC) [PMID 10092453]
- appF (BSU_11370): uptake of oligopeptides
   product: oligopeptide ABC transporter (ATP-binding protein)
   localization: attached to the cell membrane (via appB-appC) [PMID 10092453]
- dppA (BSU_12920): degradation of cell wall peptides
   product: D-alanyl-aminopeptidase
   modification: phosphorylated on ser/ thr/ tyr [PMID 16493705]
- dppB (BSU_12930): uptake of dipeptides
   product: dipeptide ABC transporter (permease)
   localization: cell membrane [PMID 10092453]
- dppC (BSU_12940): uptake of dipeptides
   product: dipeptide ABC transporter (permease)
   localization: cell membrane [PMID 10092453]
- dppD (BSU_12950): uptake of dipeptides
   product: dipeptide ABC transporter (ATP-binding protein)
   localization: attached to the cell membrane (via dppB-dppC) [PMID 10092453]
- dppE (BSU_12960): uptake of dipeptides
   product: dipeptide ABC transporter (dipeptide-binding protein)
   localization: attached to the cell membrane (via dppB-dppC) [PMID 10092453, 18763711]
- dtpT (BSU_03670): uptake of di- and tripeptides
   product: peptide transporter
   localization: cell membrane (according to UniProt)
- oppA (BSU_11430): initiation of sporulation, competence development
   product: oligopeptide ABC transporter (binding protein)
   reaction: required for the uptake of quorum sensing peptides such as phrH [PMID 21908671]
   modification: phosphorylation on (Tyr-301 OR Tyr-303) AND Thr-470 [PMID 17218307]
   localization: attached to the cell membrane (via oppB-oppC) [PMID 10092453]; at the outer side of the cell: extracellular (signal peptide) [PMID 18957862],  lipid modification as retention signal [PMID 18763711]
- oppB (BSU_11440): initiation of sporulation, competence development
   product: oligopeptide ABC transporter (permease)
   reaction: required for the uptake of quorum sensing peptides such as phrH [PMID 21908671]
   localization: cell membrane [PMID 10092453, 18763711]
- oppC (BSU_11450): initiation of sporulation, competence development
   product: oligopeptide ABC transporter (permease)
   reaction: required for the uptake of quorum sensing peptides such as phrH [PMID 21908671]
   localization: cell membrane [PMID 10092453]
- oppD (BSU_11460): initiation of sporulation, competence development
   product: oligopeptide ABC transporter (ATP-binding protein)
   reaction: required for the uptake of quorum sensing peptides such as phrH [PMID 21908671]
   localization: attached to the cell membrane (via oppB-oppC) [PMID 10092453]
- oppF (BSU_11470): initiation of sporulation, competence development
   product: oligopeptide ABC transporter (ATP-binding protein)
   reaction: required for the uptake of quorum sensing peptides such as phrH [PMID 21908671]
   localization: attached to the cell membrane (via oppB-oppC) [PMID 10092453]
- papA (BSU_24460): degradation of proline-containing peptides
   product: Xaa-Pro amino-peptidase
   EC: 3.4.11.9
   localization: cytoplasm (according to Swiss-Prot)
- papB (BSU_13860): degradation of proline-containing peptides
   product: Xaa-Pro amino-peptidase
   EC: 3.4.11.9
- pepT (BSU_38920): peptide degradation
   product: peptidase T (tripeptidase)
   reaction: Release of the N-terminal residue from a tripeptide (according to UniProt)
   localization: cytoplasm (according to Swiss-Prot)
- ykfD (BSU_13000): uptake of dipeptides
   product: dipeptide ABC transporter (permease)
   localization: attached to the cell membrane (via dppB-dppC) [PMID 10092453]
- ytjP (BSU_29980): unknown
   reaction: cleavage of dipeptides (based on similarity) [PMID 39454956]

This is the category Utilization of peptides

Parent categories: Metabolism > Amino acid/ nitrogen metabolism > Utilization of nitrogen sources other than amino acids
